Relations between molecules in a Homo sapiens pathway from KEGG.
Pathway Commons derived these pairs by rule from the database's reactions. Any PMIDs belong to those reactions, and may not test the pair.

- B3GNT6 catalyses a step that precedes the step catalysed by C1GALT1, GALNT4, GCNT1.
- B4GALT5 catalyses a step that precedes the step catalysed by B3GNT6, C1GALT1, GALNT4, GCNT1.
- C1GALT1 catalyses a step that precedes the step catalysed by B3GNT6, B4GALT5, GALNT4; GCNT1 [PMID 9915862, 10753916, 11677243].
- GALNT4 catalyses a step that precedes the step catalysed by B3GNT6; C1GALT1 [PMID 9765313, 10767557, 11677243, 12417297, 12507512, 12634319 and 1 more]; GCNT1 [PMID 9765313, 9915862, 10767557, 12417297, 12507512, 12634319 and 1 more].
- GCNT1 catalyses a step that precedes the step catalysed by B3GNT6, B4GALT5, C1GALT1, GALNT4.
- ST3GAL1 catalyses a step that precedes the step catalysed by ST6GALNAC1 [PMID 8027041, 10504389, 10536037].
- ST6GALNAC1 catalyses a step that precedes the step catalysed by ST3GAL1.
- T antigen is consumed under control of ST3GAL1.
- Each of UDP-N-acetylgalactosamine, Protein serine is consumed under control of GALNT4.
- Each of CMP, CMP-N-acetyl-beta-neuraminic acid, cytidine 5'-monophosphate is consumed under control of ST3GAL1, ST6GALNAC1.
- UDP-D-galactose is consumed under control of C1GALT1.
- N-acetyl-beta-D-glucosaminyl-(1->3)-N-acetyl-D-galactosaminyl group is consumed under control of B3GNT6.
- UDP-N-acetyl-alpha-D-glucosamine is consumed under control of B3GNT6, GCNT1.
- alpha-N-acetylneuraminyl-(2->3)-beta-D-galactosyl-(1->3)-N-acetyl-alpha-D-galactosaminyl group is consumed under control of ST3GAL1; ST6GALNAC1 [PMID 10536037].
- Each of UDP, 1,10-phenanthroline is consumed under control of B3GNT6, GALNT4, GCNT1.
- 1,4-bis(2-ethylhexyl) sulfosuccinate is consumed under control of ST6GALNAC1.
- UDP-alpha-D-galactose is consumed under control of B4GALT5, C1GALT1.
- T antigen is used to produce CMP, alpha-N-acetylneuraminyl-(2->3)-beta-D-galactosyl-(1->3)-N-acetyl-alpha-D-galactosaminyl group, cytidine 5'-monophosphate.
- Each of UDP-N-acetylgalactosamine, Protein serine is used to produce 1,10-phenanthroline, UDP.
- CMP is used to produce CMP-N-acetyl-beta-neuraminic acid, T antigen, alpha-N-acetylneuraminyl-(2->3)-beta-D-galactosyl-(1->3)-N-acetyl-alpha-D-galactosaminyl group, cytidine 5'-monophosphate.
- UDP-D-galactose is used to produce UDP-alpha-D-galactose.
- N-acetyl-beta-D-glucosaminyl-(1->3)-N-acetyl-D-galactosaminyl group is used to produce 1,10-phenanthroline, UDP-N-acetyl-alpha-D-glucosamine.
- UDP-N-acetyl-alpha-D-glucosamine is used to produce N-acetyl-beta-D-glucosaminyl-(1->3)-N-acetyl-D-galactosaminyl group, UDP.
- CMP-N-acetyl-beta-neuraminic acid is used to produce 1,4-bis(2-ethylhexyl) sulfosuccinate, CMP, alpha-N-acetylneuraminyl-(2->3)-beta-D-galactosyl-(1->3)-N-acetyl-alpha-D-galactosaminyl group, cytidine 5'-monophosphate.
- alpha-N-acetylneuraminyl-(2->3)-beta-D-galactosyl-(1->3)-N-acetyl-alpha-D-galactosaminyl group is used to produce 1,4-bis(2-ethylhexyl) sulfosuccinate, CMP, CMP-N-acetyl-beta-neuraminic acid, T antigen, cytidine 5'-monophosphate.
- cytidine 5'-monophosphate is used to produce CMP, CMP-N-acetyl-beta-neuraminic acid, T antigen, alpha-N-acetylneuraminyl-(2->3)-beta-D-galactosyl-(1->3)-N-acetyl-alpha-D-galactosaminyl group.
- UDP is used to produce 1,10-phenanthroline, Protein serine, UDP-N-acetyl-alpha-D-glucosamine, UDP-N-acetylgalactosamine.
- 1,10-phenanthroline is used to produce N-acetyl-beta-D-glucosaminyl-(1->3)-N-acetyl-D-galactosaminyl group, Protein serine, UDP, UDP-N-acetylgalactosamine.
- 1,4-bis(2-ethylhexyl) sulfosuccinate is used to produce CMP-N-acetyl-beta-neuraminic acid, alpha-N-acetylneuraminyl-(2->3)-beta-D-galactosyl-(1->3)-N-acetyl-alpha-D-galactosaminyl group.
- UDP-alpha-D-galactose is used to produce UDP, UDP-D-galactose, hexadecan-1-ol.
- B3GNT6 controls production of 1,10-phenanthroline, N-acetyl-beta-D-glucosaminyl-(1->3)-N-acetyl-D-galactosaminyl group, UDP, UDP-N-acetyl-alpha-D-glucosamine.
- B4GALT5 controls production of UDP, hexadecan-1-ol.
- C1GALT1 controls production of UDP-D-galactose, UDP-alpha-D-galactose.
- GALNT4 controls production of 1,10-phenanthroline, Protein serine, UDP, UDP-N-acetylgalactosamine.
- GCNT1 controls production of 1,10-phenanthroline, UDP, UDP-N-acetyl-alpha-D-glucosamine.
- ST3GAL1 controls production of CMP, CMP-N-acetyl-beta-neuraminic acid, T antigen; alpha-N-acetylneuraminyl-(2->3)-beta-D-galactosyl-(1->3)-N-acetyl-alpha-D-galactosaminyl group [PMID 8027041, 10504389]; cytidine 5'-monophosphate [PMID 16474139].
- ST6GALNAC1 controls production of 1,4-bis(2-ethylhexyl) sulfosuccinate, CMP, CMP-N-acetyl-beta-neuraminic acid, alpha-N-acetylneuraminyl-(2->3)-beta-D-galactosyl-(1->3)-N-acetyl-alpha-D-galactosaminyl group, cytidine 5'-monophosphate.
- T antigen reacts with CMP-N-acetyl-beta-neuraminic acid.
- UDP-N-acetylgalactosamine reacts with Protein serine.
- CMP reacts with 1,4-bis(2-ethylhexyl) sulfosuccinate, alpha-N-acetylneuraminyl-(2->3)-beta-D-galactosyl-(1->3)-N-acetyl-alpha-D-galactosaminyl group, cytidine 5'-monophosphate.
- N-acetyl-beta-D-glucosaminyl-(1->3)-N-acetyl-D-galactosaminyl group reacts with UDP.
- Each of UDP-N-acetyl-alpha-D-glucosamine, UDP reacts with 1,10-phenanthroline.
- CMP-N-acetyl-beta-neuraminic acid reacts with alpha-N-acetylneuraminyl-(2->3)-beta-D-galactosyl-(1->3)-N-acetyl-alpha-D-galactosaminyl group.
- alpha-N-acetylneuraminyl-(2->3)-beta-D-galactosyl-(1->3)-N-acetyl-alpha-D-galactosaminyl group reacts with cytidine 5'-monophosphate.
- cytidine 5'-monophosphate reacts with 1,4-bis(2-ethylhexyl) sulfosuccinate.

Genes (7): B3GNT6, B4GALT5, C1GALT1, GALNT4, GCNT1, ST3GAL1, ST6GALNAC1
Small molecules (15): 1,10-phenanthroline; 1,4-bis(2-ethylhexyl) sulfosuccinate; CMP; CMP-N-acetyl-beta-neuraminic acid; N-acetyl-beta-D-glucosaminyl-(1->3)-N-acetyl-D-galactosaminyl group; Protein serine; T antigen; UDP; UDP-D-galactose; UDP-N-acetyl-alpha-D-glucosamine; UDP-N-acetylgalactosamine; UDP-alpha-D-galactose; alpha-N-acetylneuraminyl-(2->3)-beta-D-galactosyl-(1->3)-N-acetyl-alpha-D-galactosaminyl group; cytidine 5'-monophosphate; hexadecan-1-ol

Pathway: Mucin type O-Glycan biosynthesis
Linked maps: Glycosaminoglycan biosynthesis - keratan sulfate